ssRNAs (cpd28540) in ModelSEED biochemistry

formula C15H21O22P4R5, charge -4; SMILES *OP(=O)([O-])OC[C@H]1O[C@@H](*)[C@H](O)[C@@H]1OP(=O)([O-])OC[C@H]1O[C@@H](*)[C@H](O)[C@@H]1OP(=O)([O-])OC[C@H]1O[C@@H](*)[C@H](O)[C@@H]1OP(=O)([O-])O*

Synonyms: a single-stranded RNA; a ssRNA

MetaCyc ssRNAs

Formed in:
- RNASE-E-DEGRADATION-SUBSTRATE-MRNA <=> ssRNAs (rxn17828, EC 3.1.26.12)
- RNASE-III-MRNA-PROCESSING-SUBSTRATE <=> RNASE-III-PROCESSING-PRODUCT-MRNA + 2 ssRNAs (rxn17831, EC 3.1.26.3)
- CPD0-2352 <=> CPD0-2353 + ssRNAs (rxn17834, EC 3.1.26.5)
- mRNAs <=> 2 ssRNAs (rxn17843, EC 3.1.26.-, 3.1.27.6)
- CPD0-2354 <=> ssRNAs + tRNAs (rxn26402, EC 3.1.26.5)
- RNASE-E-MRNA-PROCESSING-SUBSTRATE <=> RNASE-E-PROCESSING-PRODUCT-MRNA + ssRNAs (rxn26416, EC 3.1.26.12)
- 9S-RRNA <=> 5S-rRNAs + 2 ssRNAs (rxn26418, EC 3.1.26.12)
- RNASE-G-DEGRADATION-SUBSTRATE-MRNA <=> 2 ssRNAs (rxn26420, EC 3.1.26.12)
- 23S-rRNAs <=> 2 ssRNAs (rxn26423, EC 3.1.27.6)
- rRNA-Holder <=> 2 ssRNAs (rxn26425, EC 3.1.27.6)
- YHAV-DEGRADATION-SUBSTRATE-MRNA <=> 2 ssRNAs (rxn26427, EC 3.1.26.1)
- YHAV-DEGRADATION-SUBSTRATE-RRNA <=> 2 ssRNAs (rxn26428, EC 3.1.26.1)
- Phosphate + ssRNAs <=> Nucleoside-Diphosphates + ssRNAs (rxn60841)
Consumed in:
- H2O + ssRNAs <=> Ribonucleoside-Monophosphates (rxn17825, EC 3.1.26.1)
- H2O + ssRNAs <=> 2 rRNA-fragments (rxn47180)
- H2O + ssRNAs <=> 2 Ribonucleoside-Monophosphates (rxn47291)